Accelerated, Aging leads to Decrease, Number of worker bees
Key event relationship 663, AOP-Wiki
Upstream event: Accelerated, Aging
Downstream event: Decrease, Number of worker bees

Part of:
- Nicotinic acetylcholine receptor activation contributes to accumulation of damaged mitochondrial DNA and leads to colony loss/failure (AOP 80)